Text mining of the figure suggests these Homo sapiens genes: IL13, NLRP3, IL1B, TLR4, TNF, MTOR

Caption: Fungal cell wall metabolites modulate our immune system. (A) Fungal β-glucan mediates trained immunity to inhibit canonical NLRP3 inflammasome (B) Host immune system-Candida auris interplay. The C. auris cell surface harbors mannoproteins with specific α-1,2-mannose-phosphate (M-α-1-phosphate) side chains. Macrophage mannose receptor (MMR) and complement receptor 3 (CR3) play a substantial role in the recognition of these specific mannoproteins and the subsequent induction of cytokines. (C)Aspergillus fumigatus galactosaminogalactan (GAG) promotes host immune protection. GAG present at the surface of the germinating conidia directly triggers activation of the NLRP3 inflammasome inside the immune cells. (D) Macrophage metabolism is rewired in response to Aspergillus fumigatus melanin. Fully mature particles of melanin at the surface of the conidia are probably removed during the swelling process, and this inhibits calcium/calmodulin (CaM) signaling in macrophages. Melanin modulation of calcium signaling induces the mTOR pathway, leading to activation of HIF-1α. HIF-1α participates in the transcriptional upregulation of a set of genes for immunometabolic responses. These include not only genes encoding enzymes involved in the glycolysis pathway but also those encoding some pro-inflammatory cytokines.
Paper: Fungal cell wall components modulate our immune system. Benoit Briard, et al. Cell Surf. 2021 Dec;7:100067. PMC8603304, F1
Pathway figure: Fungal cell wall components modulate our immune system
